ABH and Lewis epitopes biosynthesis from type 1 precursor disaccharide (MetaCyc pathway; reactions matched in BKMS-react)

1. GDP-beta-L-fucose + type 1 histo-blood group antigen precursor disaccharide = Lewis a epitope + GDP + H+
   enzyme: 3-galactosyl-N-acetylglucosaminide 4-alpha-L-fucosyltransferase (EC 2.4.1.65) [Homo sapiens FUT3, FUT5]
   note: natural substrates, protein
   ids: MetaCyc 2.4.1.65-RXN
2. GDP-beta-L-fucose + type 1 histo-blood group antigen precursor disaccharide = H type 1 histo-blood group antigen + GDP + H+
   enzyme: type 1 galactoside alpha-(1,2)-fucosyltransferase (EC 2.4.1.69) [Homo sapiens FUT1, FUT2; Mus musculus Fut1, Fut2]
   note: natural substrates, protein
   ids: MetaCyc RXN-18234
3. GDP-beta-L-fucose + B type 1 histo-blood group antigen = B (Lewis b) histo-blood group epitope + GDP + H+
   enzyme: 3-galactosyl-N-acetylglucosaminide 4-alpha-L-fucosyltransferase (EC 2.4.1.65) [Homo sapiens FUT3, FUT5]
   note: natural substrates, protein
   ids: MetaCyc RXN-18246
4. GDP-beta-L-fucose + A type 1 histo-blood group antigen = N-acetyl-alpha-D-galactosaminyl-(1,3)[alpha-L-fucosyl-(1,2)]-beta-D-galactosyl-(1,3)-[alpha-L-fucosyl-(1,4)]-N-acetyl-beta-D-glucosamine-(1rarrprotein] + GDP + H+
   enzyme: 3-galactosyl-N-acetylglucosaminide 4-alpha-L-fucosyltransferase (EC 2.4.1.65) [Homo sapiens FUT3, FUT5]
   note: natural substrates, protein
   ids: MetaCyc RXN-18247
5. GDP-beta-L-fucose + H type 1 histo-blood group antigen = Lewis b epitope + GDP + H+
   enzyme: 3-galactosyl-N-acetylglucosaminide 4-alpha-L-fucosyltransferase (EC 2.4.1.65) [Homo sapiens FUT3, FUT5]
   note: natural substrates, protein
   ids: MetaCyc RXN-18252
6. GDP-beta-L-fucose + N-acetyl-alpha-neuraminyl-(2rarr3)-beta-D-galactosyl-(1rarr3)-N-acetyl-beta-D-glucosaminyl-R = sialyl-Lewis a epitope + H+ + GDP
   enzyme: 3-galactosyl-N-acetylglucosaminide 4-alpha-L-fucosyltransferase (EC 2.4.1.65) [Homo sapiens FUT3, FUT5]
   note: natural substrates, generic
   ids: MetaCyc RXN-18257
7. UDP-N-acetyl-alpha-D-galactosamine + H type 1 histo-blood group antigen = A type 1 histo-blood group antigen + UDP + H+
   enzyme: glycoprotein-fucosylgalactoside alpha-N-acetylgalactosaminyltransferase (EC 2.4.1.40) [Homo sapiens ABO; Mus musculus Abo]
   note: natural substrates, protein
   ids: MetaCyc RXN-18242
8. UDP-alpha-D-galactose + H type 1 histo-blood group antigen = B type 1 histo-blood group antigen + UDP + H+
   enzyme: fucosylgalactoside 3-alpha-galactosyltransferase (EC 2.4.1.37) [Homo sapiens ABO; Mus musculus Abo]
   note: natural substrates, protein
   ids: MetaCyc RXN-18244
9. UDP-alpha-D-galactose + N-acetyl-beta-D-glucosaminyl-R = type 1 histo-blood group antigen precursor disaccharide + UDP + H+
   enzyme: N-acetyl-beta-D-glucosaminide beta-(1,3)-galactosyltransferase (EC 2.4.1.86) [Homo sapiens B3GALT1, B3GALT2; Mus musculus B3galt1, B3galt2]
   note: natural substrates, generic, protein
   ids: MetaCyc RXN-18259
10. CMP-N-acetyl-beta-neuraminate + type 1 histo-blood group antigen precursor disaccharide = N-acetyl-alpha-neuraminyl-(2rarr3)-beta-D-galactosyl-(1rarr3)-N-acetyl-beta-D-glucosaminyl-R + CMP + H+
   enzyme: beta-D-galactosyl-(1->3)-N-acetyl-beta-D-galactosaminide alpha-2,3-sialyltransferase (EC 2.4.3.2) [Homo sapiens ST3GAL1, ST3GAL2, ST3GAL4; Mus musculus St3gal1, St3gal2, St3gal4]
   note: natural substrates, generic, protein
   ids: MetaCyc RXN-18256
Gene names in square brackets are Swiss-Prot proteins with that EC number.